MNXR142912: Tyr-194 of apo-glycogenin protein (primer for glycogen synthesis) exchange

Reaction: Tyr-194 of apo-glycogenin [side 1] = Tyr-194 of apo-glycogenin [side 2]
Mass and charge balanced. Transport between compartments.
Compounds:
- Tyr-194 of apo-glycogenin (named as in the source reaction)

The same reaction in each source database:
- BiGG EX_Tyr_ggn_e (Tyr-194 of apo-glycogenin protein (primer for glycogen synthesis) exchange): Tyr-194 of apo-glycogenin protein (primer for glycogen synthesis) [model boundary] = Tyr-194 of apo-glycogenin protein (primer for glycogen synthesis) [extracellular]
- BiGG SK_Tyr_ggn_c (Sink for Tyr-194 Of Apo-Glycogenin Protein (Primer For Glycogen Synthesis)): Tyr-194 of apo-glycogenin protein (primer for glycogen synthesis) [model boundary] = Tyr-194 of apo-glycogenin protein (primer for glycogen synthesis) [cytosol]
